Organism: Homo sapiens
Source: OmniPath curated transcription factor targets

Targets, with the resources that list them (4):
- CKM (creatine kinase, M-type): CollecTRI, ExTRI, NTNU.Curated, TRRUST; PMID 20404088
- HBE1 (hemoglobin subunit epsilon 1): CollecTRI, DoRothEA, ExTRI, TRRUST; PMID 12621553
- HBG1 (hemoglobin subunit gamma 1): CollecTRI, DoRothEA, TRRUST; PMID 12621553
- KLF8 (KLF transcription factor 8): CollecTRI, ExTRI, NTNU.Curated, SIGNOR; PMID 18687676

Transcription factor: KLF3 (KLF transcription factor 3)
